# SPS18 regulon

Organism: Saccharomyces cerevisiae S288c
Source: YEASTRACT+
Targets: 249 genes: 0 with DNA binding evidence, 249 with expression evidence, 0 with both
Sign: positive means that the factor raises the gene's expression

Microarray analysis - WT vs TF Deletion (indirect evidence; Reimand 2010, PMID 20385592). Strain BY4741; S288C; R1158. Condition: Standard YPD conditions Dataset ewxtracted from The Longhorn Array Database (LAD). Transcription factor gene deletion. Genes positively regulated (92):
YBR089W, PGI1, VAC17, STP22, YCR018C-A, PAU3, AIM6, GET3, YDR034C-A, BMH2, SAC6, UME6, CFT1, GIC2, YDR360W, GCD11, JHD1, PRS2, YER138W-A, WWM1, NUP145, RPL7A, YGR122C-A, RPS4B, AGE2,
NUC1, RCY1, ATG27, CAL4, PEX39, BAT2, ADD66, DCW1, FRS1, ICT1, YLR101C, VTA1, TOS4, HRD3, DIF1, CAR2, RPL6B, ERO1, ERG13, YML119W, DAT1, ALO1, TUB1, TSA1, YMR027W,
ABF2, ADH3, RPL13B, CVM1, ERG8, HOR7, DSK2, CAT8, MRPS18, TOS6, PDR17, ADE12, SPS18, RPS7B, YDJ1, POR1, HHT2, SIS1, POP2, YOL150C, SLG1, CKB2, BFR1, HIS3, YOR203W,
WTM1, HNT3, MUM3, GNT1, NDD1, HSP82, RKM1, RPL7B, MRPL40, SVS1, RPS9A, TIM50, KTR6, SWI1, IPP1, KAR2, YLR035C-A

Microarray analysis - WT vs TF Deletion (indirect evidence; Reimand 2010, PMID 20385592). Strain BY4741; S288C; R1158. Condition: Standard YPD conditions Dataset ewxtracted from The Longhorn Array Database (LAD). Transcription factor gene deletion. Genes negatively regulated (157):
PHO5, EXO84, SIF2, AGP2, HSM3, YCL065W, KAR4, SPS22, POL4, RBP95, TAF2, KIN82, SAS10, CYK3, FAD1, RAD61, YDR095C, YDR102C, ARP10, PRP28, OMS1, YDR442W, YDR474C, YDR476C, YEF1,
YEL014C, ICL1, UTP7, UBP9, RTR1, PEA2, SPT2, YFL051C, SWP82, RGD2, GNA1, YFR057W, DOC1, SKI8, KEX1, GTS1, YGL152C, MRF1, MAD1, ATE1, TFG2, SNU71, SPR3, YGR069W, UPF3,
YGR073C, TFG1, XKS1, SLI1, RAD2, SPO11, MCO14, ETP1, YHR022C, FYV4, RRP3, ERP5, SPL2, SPS100, AIM18, VTH1, VPR1, NDC80, FLX1, HOS4, COX5B, MPH1, DJP1, IST3, EGH1,
MSL1, GTT1, PHO90, FBP26, APS3, BBC1, LSM8, YJR084W, SEG2, MIF2, SRX1, RRP14, CDC16, TOF2, RQT4, SET3, ENT4, PRP19, SPO75, YLR001C, STU2, FCF2, CFT2, BOP2, YLR296W,
YHC1, ATP10, RCH1, MIH1, CTF18, HOT1, CEF1, MRE11, RNT1, ADG3, YMR254C, SAP30, SEC2, YNL203C, EAF7, YNL013C, IDP3, SMC5, TLG2, YOR024W, CIN5, YOR050C, TMA46, UAF30, YOR325W,
YPL261C, TCO89, CNE1, DRS2, SWC3, SWD1, IMD1, SEA4, MRX3, ROX3, SCS22, MRP21, HOI1, YBL073W, YEL1, RIB1, SHE1, YBL012C, RER2, FLR1, GAL7, RKM3, EDS1, CHS2, FIG1,
TCM62, ALG14, PFF1, YJL086C, MAD2, YGR038C-B, YFL013W-A

Systematic name: YNL204C
Product: Sps18p
